RHEA:34883: selenate(out) + ATP + H2O = selenate(in) + ADP + phosphate + H(+)

Left side:
- selenate (outside): CHEBI:15075; formula O4Se, charge -2; SMILES O=[Se](=O)([O-])[O-]
- ATP [ATP(4−)]: CHEBI:30616; formula C10H12N5O13P3, charge -4; SMILES Nc1ncnc2c1ncn2[C@@H]1O[C@H](COP(=O)([O-])OP(=O)([O-])OP(=O)([O-])[O-])[C@@H](O)[C@H]1O
- H2O [water]: CHEBI:15377; formula H2O, charge 0; SMILES O
Right side:
- selenate (inside): CHEBI:15075; formula O4Se, charge -2; SMILES O=[Se](=O)([O-])[O-]
- ADP [ADP(3−)]: CHEBI:456216; formula C10H12N5O10P2, charge -3; SMILES Nc1ncnc2c1ncn2[C@@H]1O[C@H](COP(=O)([O-])OP(=O)([O-])[O-])[C@@H](O)[C@H]1O
- phosphate [hydrogenphosphate]: CHEBI:43474; formula HO4P, charge -2; SMILES O=P([O-])([O-])O
- H(+) [hydron]: CHEBI:15378; formula H, charge 1; SMILES [H+]
Reaction SMILES (left to right): O=[Se](=O)([O-])[O-].NC1=NC=NC2=C1N=CN2[C@@H]1O[C@H](COP(=O)([O-])OP(=O)([O-])OP(=O)([O-])[O-])[C@@H](O)[C@H]1O.[H]O[H]>>O=[Se](=O)([O-])[O-].NC1=NC=NC2=C1N=CN2[C@@H]1O[C@H](COP(=O)([O-])OP(=O)([O-])[O-])[C@@H](O)[C@H]1O.O=P([O-])([O-])O.[H+]
Status: approved, transport across a membrane, chemically balanced.
Cross-references: EcoCyc TRANS-RXN0-478; MetaCyc TRANS-RXN0-478

Literature: PMID:9850565, PMID:21301930
